Reaction: S-adenosyl-L-methionine:mycinamicin III 3''-O-methyltransferase
KEGG reaction R09823

Equation:
Mycinamicin III + S-Adenosyl-L-methionine <=> Mycinamicin IV + S-Adenosyl-L-homocysteine

Compounds:
S-Adenosyl-L-methionine (C00019, C15H22N6O5S)
S-Adenosyl-L-homocysteine (C00021, C14H20N6O5S)
Mycinamicin III (C15681, C36H59NO11)
Mycinamicin IV (C18846, C37H61NO11)

Substrate-product pairs:
S-Adenosyl-L-methionine / S-Adenosyl-L-homocysteine (RC00003)
Mycinamicin III / Mycinamicin IV (RC00466)

Pathways:
Biosynthesis of 12-, 14- and 16-membered macrolides (map00522)
Metabolic pathways (map01100)
Biosynthesis of secondary metabolites (map01110)

Modules:
Mycinamicin biosynthesis, malonyl-CoA + methylmalonyl-CoA => protomycinolide IV => mycinamicin II (M00934)

Enzymes:
mycinamicin III 3''-O-methyltransferase (EC 2.1.1.237)

Orthologs:
mycinamicin III 3''-O-methyltransferase (mycF, K21539)

Cross-references:
RHEA: 31642
